Reaction: 1H-pyrrole-2-carbonyl-[peptidyl-carrier protein]:FADH2 oxidoreductase (brominating)
KEGG reaction R12030

## Equation
Pyrrole-2-carbonyl-[pcp] + 3 FADH2 + 3 Bromide + 3 Oxygen <=> 3,4,5-Tribromo-1H-pyrrole-2-carbonyl-[peptidyl-carrier protein] + 3 FAD + 6 H2O

## Compounds
- H2O (C00001, H2O)
- Oxygen (C00007, O2)
- FAD (C00016, C27H33N9O15P2)
- Bromide (C01324, Br)
- FADH2 (C01352, C27H35N9O15P2)
- Pyrrole-2-carbonyl-[pcp] (C12483, C5H4NOSR)
- 3,4,5-Tribromo-1H-pyrrole-2-carbonyl-[peptidyl-carrier protein] (C21864, C5HBr3NOSR)

## Enzymes
- 1H-pyrrole-2-carbonyl-[peptidyl-carrier protein] brominase (EC 1.14.19.57)

## Comment
- three-step reaction (see R12027+R12028+R12029)

## Cross-references
- RHEA: 56471
